Respiratory chain complex I (beta subunit) mitochondrial
Bos taurus, CORUM

Complex I couples the transfer of two electrons from NADH to ubiquinone to the translocation of four protons across the mitochondrial inner membrane.Complex I is an L-shaped molecule with one arm embedded in the mitochondrial inner membane and one arm protruding into the matrix, the peripheral arm.The assembly of complex I is a semi-sequential process in which different preassembled subcomplexes are joined to form the holoenzyme.

Synonyms: NADH:ubiquinone oxidoreductase (EC 1.6.5.3) beta subunit
Functions: protein complex assembly; hydrogen transport; respiratory electron transport chain; mitochondrial inner membrane; oxidative phosphorylation; aerobic respiration
Purification: far western blotting; affinity chromatography technologies
Reference: PMID 10852722

Subunits (12):
- NDUFB10 (NADH:ubiquinone oxidoreductase subunit B10): NADH dehydrogenase [ubiquinone] 1 beta subcomplex subunit 10
- NDUFB2 (NADH:ubiquinone oxidoreductase subunit B2): NADH dehydrogenase [ubiquinone] 1 beta subcomplex subunit 2, mitochondrial
- NDUFAB1 (NADH:ubiquinone oxidoreductase subunit AB1): Acyl carrier protein, mitochondrial
- NDUFB9 (NADH:ubiquinone oxidoreductase subunit B9): NADH dehydrogenase [ubiquinone] 1 beta subcomplex subunit 9
- NDUFB5 (NADH:ubiquinone oxidoreductase subunit B5): NADH dehydrogenase [ubiquinone] 1 beta subcomplex subunit 5, mitochondrial
- NDUFB8 (NADH:ubiquinone oxidoreductase subunit B8): NADH dehydrogenase [ubiquinone] 1 beta subcomplex subunit 8, mitochondrial
- NDUFB6 (NADH:ubiquinone oxidoreductase subunit B6): NADH dehydrogenase [ubiquinone] 1 beta subcomplex subunit 6
- NDUFB7 (NADH:ubiquinone oxidoreductase subunit B7): NADH dehydrogenase [ubiquinone] 1 beta subcomplex subunit 7
- ND4 (NADH dehydrogenase subunit 4): NADH-ubiquinone oxidoreductase chain 4
- NDUFB1 (NADH:ubiquinone oxidoreductase subunit B1): NADH dehydrogenase [ubiquinone] 1 beta subcomplex subunit 1
- NDUFB4 (NADH:ubiquinone oxidoreductase subunit B4): NADH dehydrogenase [ubiquinone] 1 beta subcomplex subunit 4
- MT-ND5: NADH-ubiquinone oxidoreductase chain 5
